Curated chemical-gene interactions, Comparative Toxicogenomics Database
Organism: Homo sapiens

Effects on cell and tissue processes:
- [[Plasticizers co-treated with Cosmetics co-treated with Flame Retardants co-treated with perfluorooctanoic acid co-treated with Phytoestrogens] affects GDP-mannose metabolic process] which affects the abundance of the compound, in MCF-7 Cells (PMID 33325755)
- [sodium arsenite affects guanosine metabolic process] which results in increased abundance of the compound, in Hep G2 Cells (PMID 38734222)
- [Ribavirin affects purine nucleotide metabolic process] which results in decreased abundance of the compound, in Lung, Cell Line, Tumor (PMID 36529159)

Compound: Guanosine Diphosphate Mannose (MeSH D006155)
